yqjYZ-yqkABC
Bacillus subtilis 168, DBTBS 4.1

Genes
Genes Synonyms Direction Genome position Function COG ID
yqjY
- 2463571..2464041 COG0456R
yqjZ
- 2463217..2463561 COG2329R
yqkA
- 2462193..2463224 COG2320S
yqkB
- 2461873..2462196 COG4918S
yqkC
- 2461621..2461860

 

Operon evidence: Northern blotting
Reference: BSORF
Comments: Northern blotting results in BSORF suggest the existence of internal promoters in front of yqkB and yqkC

Promoters

No Data

Terminator

Terminator sequence Absolute position Position from stop codon Free energy [kcal/mol] Downstream of
AAAAAGCGAAAGAGCCGAAGAGGCCTTTCGCTTTTTTATTCTGTTG
     >>>>>>>>>>>     <<<<<<<<<<
2461586..2461611
10..35
-17.9
yqkC
